Pathway figure: Genomic and Metabolic Features of an Unexpectedly Predominant, Thermophilic, Assistant Starter Microorganism, Thermus thermophilus, in Chinese Inner Mongolian Cheese
Paper: Genomic and Metabolic Features of an Unexpectedly Predominant, Thermophilic, Assistant Starter Microorganism, Thermus thermophilus, in Chinese Inner Mongolian Cheese. Lin Zhu, et al. Foods. 2021 Dec;10(12):2962. PMC8700840, F4
Automatic matches of the figure's words to Homo sapiens gene names (unchecked): LDHA, LDHB, LDHC, GCK, MAP4K3, MAEA, AVP, ADH1A, ADH1B, ADH1C, ADH4, ADH5, ADH6, ADH7, ADHFE1, F11, PTCRA, ACE, ACYP2, PLA2G15, ACSS2, ACCS, HADHA, GNAO1, GNAI1, GNAI2, GNAI3, GNAT1, GNAT2, GNAT3, GNAZ, MDH2, GNPTAB, SARDH, SDHB, SORD, SDS, FXN

Caption: Predicted metabolic network of lactose metabolism and organic acid production in T. thermophilus N-1. EMP, Embden–Meyerhof–Parnas pathway; TCA cycle, tricarboxylic acid cycle. ST, sugar transporter(glycoside/pentoside/hexuronide: cation symporter, GPH family); PTS, phosphoenolpyruvate phosphotransferase system; Glc, glucose uptake permease; β-GAL, beta-galactosidase; Glk, glucokinase; Ldh, L-lactate dehydrogenase; IlvB, acetolactate synthase; PoxL, pyruvate oxidase; KorA, 2-oxoglutarate/2-oxoacid ferredoxin oxidoreductase; Adh, acetaldehyde dehydrogenase; Acs, acetyl-CoA synthetase; Acc, acetyl-CoA carboxylase/biotin carboxylase; EchA, enoyl-CoA hydratase; Acd, acyl-CoA dehydrogenase; GltA, citrate synthase; AcnA, aconitate hydratase; Icd, isocitrate dehydrogenase; KorA, 2-oxoglutarate/2-oxoacid ferredoxin oxidoreductase subunit alpha; SucD, succinyl-CoA synthetase; SDH, succinate dehydrogenase; FrdA, fumarate reductase; Fum, fumarate hydratase; MDH, malate dehydrogenase.
